Anabasine
Capra hircus, Comparative Toxicogenomics Database, MeSH D000691

Effects on cell and tissue processes:
- Anabasine results in decreased musculoskeletal movement, in Fetus, Musculoskeletal System (PMID 23603380)
